Pathway: pentose phosphate pathway
Organism: Pectobacterium atrosepticum (strain SCRI 1043 / ATCC BAA-672) (Erwinia carotovora subsp. atroseptica)

Class: Carbohydrate degradation

Sub-pathway: D-ribose 5-phosphate from D-ribulose 5-phosphate (non-oxidative stage)
Step 1 of 1: Ribose-5-phosphate isomerase A, gene rpiA (ECA3906), UniProt Q6D093, EC 5.3.1.6
  aldehydo-D-ribose 5-phosphate = D-ribulose 5-phosphate [RHEA:14657]
  Evidence for the pathway: by sequence model

Sub-pathway: D-glyceraldehyde 3-phosphate and beta-D-fructose 6-phosphate from D-ribose 5-phosphate and D-xylulose 5-phosphate (non-oxidative stage)
Step 2 of 3: Transaldolase 1, gene tal1 (ECA0862), UniProt Q6D8W0, EC 2.2.1.2
  D-sedoheptulose 7-phosphate + D-glyceraldehyde 3-phosphate = D-erythrose 4-phosphate + beta-D-fructose 6-phosphate [RHEA:17053]
  Location: Cytoplasm
  Evidence for the pathway: by sequence model
Step 2 of 3: Transaldolase 2, gene tal2 (ECA3887), UniProt Q6D0B2, EC 2.2.1.2
  D-sedoheptulose 7-phosphate + D-glyceraldehyde 3-phosphate = D-erythrose 4-phosphate + beta-D-fructose 6-phosphate [RHEA:17053]
  Location: Cytoplasm
  Evidence for the pathway: by sequence model

Sub-pathway: D-ribulose 5-phosphate from D-glucose 6-phosphate (oxidative stage)
Step 2 of 3: 6-phosphogluconolactonase, gene pgl (ECA1403), UniProt Q6D7C2, EC 3.1.1.31
  6-phospho-D-glucono-1,5-lactone + H2O = 6-phospho-D-gluconate + H(+) [RHEA:12556]
  Function: Catalyzes the hydrolysis of 6-phosphogluconolactone to 6-phosphogluconate.
  Evidence for the pathway: by sequence model
